Pathway figure: Signaling Pathways Regulated by UBR Box-Containing E3 Ligases
Paper: Signaling Pathways Regulated by UBR Box-Containing E3 Ligases. Jung Gi Kim, et al. Int J Mol Sci. 2021 Aug;22(15):8323. PMC8346999, F1
Possible Homo sapiens genes, matched automatically to the figure's text: NTAN1, NTAQ1, ADO, ATE1, UBR1, UBR2, UBR4, UBR5

Caption: The classical Arg/N-degron pathway. N-degrons are classified as type 1 or type 2 according to the residues exposed by proteases such as Endoprotease and MetAP. Asn, Gln, and Cys are tertiary destabilizing residues (in the light-yellow box), converted into secondary destabilizing residues, Asp, Glu, and oxidized-Cys (in the light-green boxes), respectively, and finally become type 1 Arg N-degrons through ATE1-mediated arginylation (C* denotes the oxidized N-terminal cysteine residue). Cysteine is oxidized by typical ROSs and the recently reported ADO (ROSs, reactive oxygen species; ADO, cysteamine (2-aminoethanethiol) dioxygenase).
